RRP9 (Homo sapiens): relations recorded in Comparative Toxicogenomics Database
Pathway Commons computed the links between genes from records about chemicals. Many just mean that two genes share a chemical or a treatment in the cited papers.

RRP9 has its expression controlled by FGF2 [PMID 37664457].
RRP9 is affected by 17beta-estradiol [PMID 22574217, 23019147, 30077407, 31614463]; Arsenic Trioxide [PMID 20458559, 29633893]; Bisphenol B [PMID 34186270]; CGP 52608 [PMID 28238834]; Cinobufagin [PMID 35447139]; Delta(9)-tetrahydrocannabinol [PMID 16597638]; FR900359 [PMID 37730182]; N(alpha)-methyl-L-tryptophan [PMID 31054353]; acetochlor [PMID 34516295]; aflatoxin B1 [PMID 22100608]; aristolochic acid A [PMID 33212167]; atrazine [PMID 22378314]; bisphenol A [PMID 21786754, 30903817, 31629898, 33670352, 37567409]; butanal [PMID 26079696]; coumarin [PMID 35688186]; cyclosporin A [PMID 25562108]; cylindrospermopsin [PMID 24921660]; dioxygen [PMID 26516004]; disodium selenite [PMID 18175754]; doxorubicin [PMID 29803840]; genistein [PMID 23019147]; hexadecanoic acid [PMID 28073184]; ivermectin [PMID 32959892]; nickel atom [PMID 24768652]; phenol red [PMID 31629898].
RRP9 is affected by progesterone [PMID 18037150]; ribonucleotide; silicon dioxide [PMID 25895662]; sunitinib [PMID 31533062]; tamoxifen [PMID 15590111]; urethane [PMID 28818685]; valproic acid [PMID 28001369].
RRP9 is in a complex with RORA.